Organism: Homo sapiens

Ligands in cell-cell communication lists:
- COMP (Cartilage oligomeric matrix protein): listed by Cellinker (via LIANA)
- DDR2 (Discoidin domain-containing receptor 2): listed by HPMR (via LIANA); most lists have ligand and receptor the other way round
- VCAN (Versican core protein): listed by Cellinker (via LIANA)
- VWF (von Willebrand factor): listed by Cellinker (via LIANA)

Receptor: COL1A1
Protein name: Collagen alpha-1(I) chain